Organism: Homo sapiens
Source: DisGeNet, disease

Members (73):
AKAP9, ALOX12, APBA2, ATXN7, CCL20, CCL3L1, CCL4, CCRL2, CD44, CD83, CXCL2, CXCL3, ERCC2, FGFR2, GADD45B, GALNTL5, GJB3, GOLGA4, GOLGA6L7, GSTM1, GSTO1, HSPA1B, ID2, IER3, IFNA2, IL1A, IL1B, IL1R1, IL1RN, IL6, INPP5A, KCNJ2, KL, MINPP1, MMP21, MMP26, MTHFR, N4BP2L2, NDUFB8, NR4A2, OGG1, OR5J2, PDE4B, PELI1, PFKFB3, PIAS1, PRSS8, PTEN, PTGS2, PTX3
RFX3, RGS1, RUFY3, SFPQ, SGCZ, SKIL, SOD2, SOX18, SRP68, SSBP1, TAF1D, TNF, TNFAIP6, TNIK, TRA2A, TRAPPC10, UBE2E1, USO1, USP13, ZFAND6, ZNF267, ZNF331, ZNF658

Category: Dermatologic disorders